A KEGG ortholog group

Functional classification
* KEGG Orthology (KO) > Brite Hierarchies > Protein families: genetic information processing > Ribosome biogenesis
* Enzymes > 5. Isomerases > 5.4  Intramolecular transferases > 5.4.99  Transferring other groups > 5.4.99.22  this ortholog
* Ribosome biogenesis > Prokaryotic type > rRNA modification factors > 23S rRNA modification factors

The ortholog described above: 23S rRNA pseudouridine2605 synthase
KEGG ortholog K06178
Symbol: rluB
EC: 5.4.99.22

Genes in model organisms
* Escherichia coli K-12 MG1655: rluB
* Bacillus subtilis subsp. subtilis 168: rluB
* Mycobacterium tuberculosis H37Rv: Rv1711
* Pseudomonas aeruginosa PAO1: PA3179

Cross-references
* COG: COG1187
* GO: 0009982

References
* Del Campo M et al. Identification and site of action of the remaining four putative pseudouridine synthases in Escherichia coli. RNA 7:1603-15 (2001) doi:10.1017/S1355838201010184
